MNXR167299: reaction in the MetaNetX namespace

Reaction: (9Z)-octadecenoyl-CoA + 1-(9Z-octadecenoyl)-sn-glycero-3-phosphocholine = 1,2-di-(9Z-octadecenoyl)-sn-glycero-3-phosphocholine + CoA
Mass and charge balanced.

The same reaction in each source database:
- Rhea 37387: 1-(9Z-octadecenoyl)-sn-glycero-3-phosphocholine + (9Z)-octadecenoyl-CoA = 1,2-di-(9Z-octadecenoyl)-sn-glycero-3-phosphocholine + CoA
